4,4'-diapophytoene synthase (gene CRTM, UniProt Q4L976, HMDBP14437); also called DAP synthase, C30 carotenoid synthase, Dehydrosqualene synthase

Organism: Staphylococcus haemolyticus JCSC1435
EC: 2.5.1.96
Specific function: Involved in the biosynthesis of the yellow-orange carotenoid staphyloxanthin, which plays a role in the virulence via its protective function against oxidative stress. Catalyzes the head-to-head condensation of two molecules of farnesyl diphosphate (FPP) into the colorless C(30) carotenoid 4,4'-diapophytoene (dehydrosqualene).

Pathways:
Biosynthesis of secondary metabolites (map01110); Carotenoid biosynthesis (map00906); staphyloxanthin biosynthesis

Associated metabolites:
Staphyloxanthin

Gene Ontology:
Biological process: carotenoid biosynthetic process; pathogenesis
Molecular function: farnesyl-diphosphate farnesyltransferase activity; squalene synthase activity; metal ion binding

References:
PMID 16237012